Type: small molecule
Organism: Homo sapiens

Targets:
- [this small molecule] up-regulates the quantity of (3S)-3-hydroxy-3-methylglutaryl-CoA(5-) (small molecule) as its precursor. PMID 29597274

Regulator: acetoacetyl-CoA
Identifier: CHEBI:15345